# killer cell lectin like
Organism: Homo sapiens
Source: HGNC, functional category of intercellular communication
Parent category: receptor

Members (11):
KLRB1, KLRC1, KLRC2, KLRC3, KLRC4, KLRD1, KLRF1, KLRF2, KLRG1, KLRG2, KLRK1